MNXR135536: thiol-containing-reductant:hydroperoxide oxidoreductase

Reaction: 2 Thiol-containing reductant (MNXM161585) + ROOH (MNXM730051) = ROH (MNXM162349) + R-S-S-R (MNXM729960) + H2O (WATER)
Not balanced or not checked.
Compounds:
- Thiol-containing reductant (MNXM161585; chebi:80696), H4S*, charge 0, SMILES [H]S[*]([H])([H])[H]
- ROOH (MNXM730051; seedM:cpd14475), HO2*, charge 0, SMILES [*]OO[H]
- ROH (MNXM162349; keggC:C01335), H4O*, charge 0, SMILES [H]O[*]([H])([H])[H]
- R-S-S-R (MNXM729960; seedM:cpd14474), S2*2, charge 0, SMILES [*]SS[*]
- H2O (WATER; mnx:WATER), H2O, charge 0, SMILES [H]O[H]
EC numbers: 1.11.1.15 (Transferred entry: 1.11.1.24, 1.11.1.25, 1.11.1.26, 1.11.1.27, 1.11.1.28 and 1.11.1.29)

The same reaction in each source database:
- ModelSEED rxn07199 (thiol-containing-reductant:hydroperoxide oxidoreductase): 2 RSH + ROOH = H2O + ROH + R-S-S-R
